Pathway figure: Role of WIP1 phosphatase in termination of DNA damage response
Paper: WIP1 phosphatase as pharmacological target in cancer therapy. Soňa Pecháčková, et al. J Mol Med (Berl). 2017;95(6):589-599. PMC5442293, F1
Text mining of the figure suggests these Homo sapiens genes: ATR, ATM, CDC25B, CDC25A, CDC25C, MDM2, CDKN1A

Caption: Role of WIP1 phosphatase in termination of DNA damage response. Exposed ssDNA caused by stalled replication forks or resected DSBs activates ATR/CHK1 pathway that targets CDC25 family of phosphatases, prevents activation of CDKs, and triggers cell cycle arrest. DSBs induced by ionizing radiation or chemotherapy activate ATM that orchestrates DNA repair by phosphorylating histone H2AX at chromatin and activates the cell cycle checkpoint. This is achieved by phosphorylation of p53 and Mdm2 that allows stabilization of p53 and triggers expression of CDKN1/p21. In addition, p53 stimulates expression of its negative regulators Mdm2 and WIP1. After accumulating sufficient protein levels, WIP1 inactivates p53 pathway and dephosphorylates other targets jointly contributing to termination of the DDR (negatively and positively regulated WIP1 substrates shown in blue and yellow, respectively). Persistent genotoxic stress can continuously activate p53 leading to senescence. Very high activation of p53 pathway leads to expression of PUMA and NOXA and leads to cell death
